Relations of Homo sapiens CACNA1S in Comparative Toxicogenomics Database, through Pathway Commons
Pathway Commons computed the links between genes from records about chemicals. Many just mean that two genes share a chemical or a treatment in the cited papers.

CACNA1S has its state changed by CXCL8 [PMID 25435355, 28238931]; HSPA1A [PMID 25435355, 31730894].
CACNA1S is affected by 2,3,7,8-tetrachlorodibenzodioxine [PMID 21296121, 33387578]; Aflatoxin B2 alpha [PMID 30157460]; CGP 52608 [PMID 28238834]; Resveratrol [PMID 23557933]; aflatoxin B1 [PMID 30157460]; benzo[a]pyrene [PMID 25435355, 27901495]; benzo[e]pyrene [PMID 30157460]; butanal [PMID 26079696]; methapyrilene [PMID 30157460]; sunitinib [PMID 31533062]; valproic acid [PMID 29154799].
CACNA1S is in a complex with RORA.